CDC40 (SGD:S000002772)
Organism: Saccharomyces cerevisiae S288C
Type: Gene Ontology causal activity model

Annotated activities:
- CDC40 acts in mRNA branch site recognition [PMID 15133121]
- CDC40 acts in mRNA 3'-splice site recognition [PMID 10628969]
- CDC40 acts in generation of catalytic spliceosome for second transesterification step [PMID 10999606]
Other statements:
- CDC40 (contributes to second spliceosomal transesterification activity) [PMID 10999606]
- CDC40 (located in nuclear periphery) [PMID 25817432]
- CDC40 (part of spliceosomal complex) [PMID 9769104]